# Asparagine metabolism (PW002274)

Organism: Saccharomyces cerevisiae S288C
Source: YMDB

## Reactions of these enzymes among the pathway's metabolites
1. L-Aspartic acid + water + Adenosine triphosphate + L-Glutamine => L-Asparagine + hydron + Adenosine monophosphate + L-Glutamic acid + Pyrophosphate; enzyme: Asparagine synthetase [glutamine-hydrolyzing] 1 (ASN1), Asparagine synthetase [glutamine-hydrolyzing] 2 (ASN2)
2. L-Asparagine + water => L-Aspartic acid + Ammonium; enzyme: L-asparaginase 1 (ASP1)
3. L-Aspartic acid + Adenosine triphosphate + Ammonium => L-Asparagine + Adenosine monophosphate + Pyrophosphate + hydron; enzyme: Asparagine synthetase [glutamine-hydrolyzing] 1 (ASN1), Asparagine synthetase [glutamine-hydrolyzing] 2 (ASN2)
4. L-Aspartic acid + Oxoglutaric acid => Oxalacetic acid + L-Glutamic acid; enzyme: Aspartate aminotransferase, mitochondrial (AAT1)
5. L-Glutamic acid + Oxalacetic acid => L-Aspartic acid + Oxoglutaric acid; enzyme: Aspartate aminotransferase, mitochondrial (AAT1)

## Proteins
Asparagine synthetase [glutamine-hydrolyzing] 1 (ASN1, YPR145W, P49089); Asparagine synthetase [glutamine-hydrolyzing] 2 (ASN2, YGR124W, P49090); L-asparaginase 1 (ASP1, YDR321W, P38986); Aspartate aminotransferase, mitochondrial (AAT1, YKL106W, Q01802)

## Metabolites
L-Glutamine; Adenosine monophosphate; Adenosine triphosphate; Oxoglutaric acid; Pyrophosphate; L-Asparagine; Oxalacetic acid; L-Glutamic acid; Ammonium; D-Asparagine; hydron; water; L-Aspartic acid